Saccharomyces cerevisiae S288C: enzymatic reactions outside pathways, EC 1.6

Source: YeastPathways

Reactions:
- 2 ferrihemoglobin + NADH <=> 2 ferrohemoglobin + NAD+ + H+ (EC 1.6.2.2; RXN-11195)
   enzyme: NADH-cytochrome b5 reductase, encoded by CBR1 (YIL043C), MCR1 (YKL150W)
   enzyme: cytochrome-b5 reductase, encoded by PGA3 (YML125C), AIM33 (YML087C)
- n oxidized hemoprotein + NADPH + H+ => n reduced hemoprotein + NADP+ (EC 1.6.2.4; NADPH--FERRIHEMOPROTEIN-REDUCTASE-RXN)
   enzyme: NADPH—hemoprotein reductase, encoded by NCP1 (YHR042W)
- 2 ferricytochrome b5 + NADH => 2 ferrocytochrome b5 [cytosol] + NAD+ [cytosol] + H+ [cytosol] (EC 1.6.2.2; CYTOCHROME-B5-REDUCTASE-RXN)
   enzyme: NADH-cytochrome b5 reductase, encoded by MCR1 (YKL150W)
   enzyme: cytochrome-b5 reductase, encoded by PGA3 (YML125C), AIM33 (YML087C)
   enzyme: NADH-cytochrome b5 reductase, encoded by CBR1 (YIL043C); cofactors: FAD; inhibited by p-chloromercuribenzoate, mercuric chloride, NAD+ (competitive); Km a ferricytochrome b5 0.8 µM, NADH 6.3 µM; evidence: experimental, PMID 10622712, 14930. Note: Recombinant Saccharomyces cerevisiae cytochrome b5 and cytochrome b5 reductase were purified from a S. cerevisiae microsomal fraction and assayed spectrophotometrically. NADPH could not serve as cofactor [PMID 10622712].  Data from [PMID 14930] are for cytochrome b5 reductase purified from a S. cerevisiae microsomal fraction. Cytochrome c was not a substrate. The enzyme can use both the α and β forms of NADH. [PMID 14930].
- NADPH + 2 quinone + H+ => NADP+ + 2 semiquinone (EC 1.6.5.5; QOR-RXN)
   enzyme: NADPH:quinone reductase, encoded by ZTA1 (YBR046C)
- an oxidized electron carrier + NADPH + H+ <=> a reduced two electron carrier + NADP+ (EC 1.6.99.1; NADPH-DEHYDROGENASE-RXN)
   enzyme: NADPH dehydrogenase, encoded by OYE3 (YPL171C)
   enzyme: NADPH dehydrogenase, encoded by OYE2 (YHR179W); evidence: experimental, PMID 9830019
- ubiquinone-6 + H+ [in] + NADH [in] => ubiquinol-6 + NAD+ [in] (EC 1.6.5.9; RXN0-5330-YEAST; location: inner membrane (sensu Gram-negative Bacteria))
   enzyme: NADH:ubiquinone oxidoreductase 2 (external), encoded by NDE2 (YDL085W); Km NADH 272 µM; evidence: experimental, PMID 11502169, 9696750, 9733747, 10781551, 12032156. Note: Vmax/Km = 4.2
   enzyme: NADH:ubiquinone oxidoreductase 1 (external), encoded by NDE1 (YMR145C); Km NADH 272 µM; evidence: experimental, PMID 11502169, 9696750, 9733747, 10781551, 12032156. Note: Vmax/Km = 4.2
   enzyme: NADH:ubiquinone oxidoreductase (internal), encoded by NDI1 (YML120C); inhibited by AMP (competitive), flavone (uncompetitive); Km NADH 31 µM; kcat NADH 500 /s; evidence: experimental, PMID 11370674, 21220430, 17200125, 3138118, 1735444, 1900238, 23086143
